gamma-Aminobutyric Acid
Bos taurus, Comparative Toxicogenomics Database, MeSH D005680

Gamma-Aminobutyric Acid results in increased activity of protein:
- GABRB1 (PMID 11676023)

Interactions in context:
- 1-octen-3-ol promotes the reaction [gamma-Aminobutyric Acid results in increased activity of [GABRA1 protein binds to GABRB1 protein]] (PMID 14664509)
- 1-octen-3-ol promotes the reaction [gamma-Aminobutyric Acid results in increased activity of [GABRA1 protein co-treated with GABRB1 protein]] (PMID 16569037)
- 4,5-dimethyl-3-hydroxy-2(5H)-furanone promotes the reaction [gamma-Aminobutyric Acid results in increased activity of [GABRA1 protein binds to GABRB1 protein]] (PMID 14664509)
- 7-hydroxy-7-methyl-3-methylene-1-octene promotes the reaction [gamma-Aminobutyric Acid results in increased activity of [GABRA1 protein co-treated with GABRB1 protein]] (PMID 16569037)
- Allantoin inhibits the reaction [gamma-Aminobutyric Acid results in increased activity of [GABRA1 protein binds to GABRB1 protein]] (PMID 14664509)
- benzothiazole promotes the reaction [gamma-Aminobutyric Acid results in increased activity of [GABRA1 protein binds to GABRB1 protein]] (PMID 14664509)
- catechol promotes the reaction [gamma-Aminobutyric Acid results in increased activity of [GABRA1 protein binds to GABRB1 protein]] (PMID 14664509)
- Chlorogenic Acid inhibits the reaction [gamma-Aminobutyric Acid results in increased activity of [GABRA1 protein binds to GABRB1 protein]] (PMID 14664509)
- Coffee inhibits the reaction [gamma-Aminobutyric Acid results in increased activity of [GABRA1 protein binds to GABRB1 protein]] (PMID 14664509)
- Ethanol analog promotes the reaction [gamma-Aminobutyric Acid results in increased activity of [GABRA1 protein binds to GABRB1 protein]] (PMID 12926865)
- geraniol promotes the reaction [gamma-Aminobutyric Acid results in increased activity of [GABRA1 protein co-treated with GABRB1 protein]] (PMID 16569037)
- Guaiacol promotes the reaction [gamma-Aminobutyric Acid results in increased activity of [GABRA1 protein binds to GABRB1 protein]] (PMID 14664509)
- linalool promotes the reaction [gamma-Aminobutyric Acid results in increased activity of [GABRA1 protein co-treated with GABRB1 protein]] (PMID 16569037)
- maltol inhibits the reaction [gamma-Aminobutyric Acid results in increased activity of [GABRA1 protein binds to GABRB1 protein]] (PMID 14664509)
- Theobromine inhibits the reaction [gamma-Aminobutyric Acid results in increased activity of [GABRA1 protein binds to GABRB1 protein]] (PMID 14664509)
- Theophylline inhibits the reaction [gamma-Aminobutyric Acid results in increased activity of [GABRA1 protein binds to GABRB1 protein]] (PMID 14664509)
- 3,5-xylenol promotes the reaction [gamma-Aminobutyric Acid results in increased activity of GABRB1 protein] (PMID 11676023)
- bisphenol A inhibits the reaction [gamma-Aminobutyric Acid results in increased activity of GABRB1 protein] (PMID 11676023)
- butylphen promotes the reaction [gamma-Aminobutyric Acid results in increased activity of GABRB1 protein] (PMID 11676023)
